O-GlcNAcylation and oxidation of proteins: is signalling in the cardiovascular system becoming sweeter?
O-GlcNAcylation and oxidation of proteins: is signalling in the cardiovascular system becoming sweeter?. Victor V. Lima, et al. Clin Sci (Lond). 2012 Oct 1;123(Pt 8):473-486. PMC3389386, Figure 1

After entering the cell via a glucose transporter and being converted into glucose 6-phosphate (glucose-6P) by a hexokinase and into fructose 6-phosphate (fructose-6P), glucose can either be used in the glycolytic pathway or the HBP. The HBP uses fructose 6-phosphate to form glucosamine 6-phosphate (glucosamine-6P), with glutamine serving as the donor of the amino group. The reaction is catalysed by the rate-limiting enzyme GFAT. Glucosamine 6-phosphate is rapidly acetylated through the action of acetyl-CoA:D-glucosamine-6-phosphate N-acetyltransferase (GAT) and isomerized to N-acetylglucosamine-1-phosphate (GlcNAc-1-P) and activated, via the action of UDP-GlcNAc pyrophosphorylase (AGX), to UDP-GlcNAc that serves as the donor of O-GlcNAc for OGT activity. Glucosamine can also enter the cell through the glucose transporter and is rapidly phosphorylated by hexokinase yielding glucosamine 6-phosphate, thereby bypassing the rate-limiting first step of the HBP. S, serine; T, threonine;

Candidate Homo sapiens genes, from OCR of the figure and alias matching: GLYAT, GFPT1, UAP1, INA
